ETF1: pathway-derived functional interactions
Reactome functional interaction network. Organism: Homo sapiens.

- ETF1 is acted on by [catalysis] JMJD4, N6AMT1, TRMT112.
- ETF1 is acted on by [expression control] SP3.
- ETF1 is functionally linked, without direction, to [same complex, shared input] CASC3, EIF4A3, EIF4G1, FAU, GSPT1, GSPT2, MAGOH, MAGOHB, NCBP1, NCBP2, PABPC1, PPP2CA, PPP2R1A, PPP2R2A, RBM8A, RNPS1, RPL10, RPL10A, RPL11, RPL12, RPL13, RPL13A, RPL14, RPL15, RPL17, RPL18, RPL18A, RPL19, RPL21, RPL22, RPL23, RPL23A, RPL24, RPL26, RPL27, RPL27A, RPL28, RPL29, RPL3, RPL30, RPL31, RPL32, RPL34, RPL35, RPL35A, RPL36, RPL36A, RPL37, RPL37A, RPL38, RPL39, RPL4, RPL41, RPL5, RPL6, RPL7, RPL7A, RPL8, RPL9, RPLP0, RPLP1, RPLP2, RPS10, RPS11, RPS12, RPS13, RPS14, RPS15, RPS15A, RPS16, RPS17, RPS18, RPS19, RPS2, RPS20, RPS21, RPS23, RPS24, RPS25, RPS26, RPS27, RPS27A, RPS28, RPS29, RPS3, RPS3A, RPS4X, RPS4Y1, RPS5, RPS6, RPS7, RPS8, RPS9, RPSA, SMG1, SMG5, SMG6, SMG7, SMG8, SMG9, UBA52, UPF1, UPF2, UPF3A, UPF3B.
- ETF1 is functionally linked, without direction, to [shared input] DCP1A, PNRC2.